The fabrication, application, and therapeutic mechanisms of the multifunctional MNs for infected burn wound healing
On-demand sIPN microneedles promote infected burn wound healing via microenvironment remodeling and activation of the Wnt–KLF5 regenerative axis. Xiang Fang, et al. Theranostics. 2026;16(12). PMC13231964, F1

Schematic illustration of the fabrication, application, and therapeutic mechanisms of the multifunctional MNs for infected burn wound healing. The fabrication process involves the one-step encapsulation of An, CeO2, and ASyycF within a HAMA/ETPTA composite matrix, followed by UV polymerization and immediate demolding. Upon application to a MRSA-infected burn wound, the MNs patch delivers its therapeutic cargo to simultaneously eradicate bacteria and modulate the wound microenvironment. These coordinated actions activate the pro-regenerative Wnt/KLF5 signaling pathway, ultimately accelerating high-quality tissue regeneration

Possible Homo sapiens genes, matched automatically to the figure's text: KEAP1, JAK2, STAT1, CTNNB1, LUM, LGR6, KRT10, DSP, CCL22, KLF5
